# Pvrig
Organism: Mus musculus

Receptors in cell-cell communication lists:
1. Nectin2 (Nectin-2): listed by ConnectomeDB2025; inferred from the human pair; PMID 30659054